# Nuclear meiotic cohesin complex
Organism: Saccharomyces cerevisiae S288C
Complex Portal accession: CPX-1408
Also called: Cohesin complex

Required for sister chromatid cohesion during meiotic cell division, which enables cells to attach sister kinetochores to microtubules with opposing polarity (bi-orientation) and subsequently resists the tendency of these microtubules to pull chromatids toward opposite spindle poles. Before the commencement of replication, the cohesin complex is loaded onto DNA. The arms of the SMC1/3 molecules embrace the DNA, thereby forming a ring of approx. 40 nm diameter. The head domains of SMC1 and SMC3 are locked together by REC8. Cohesion might be generated as the replication fork passes through the ring, entrapping both sister chromatids inside. At the metaphase to anaphase transition, REC8 is cleaved by separase, thereby opening the lock of the SMC1/3 head domains. The ring opens and sister chromatids can be pulled to opposite spindle poles. REC8 is required to efficiently recruit meiotic axis proteins such as RED1 and evenly distribute these along the meiotic chromosomes.

Properties: SMC1 and SMC3 form a heterodimer with intramolecular coiled coils. REC8 bridges the head domains of SMC1 and SMC3 and links them to SCC3.

Gene Ontology: meiotic cohesin complex (GO:0030893); chromatin binding (GO:0003682); establishment of meiotic sister chromatid cohesion (GO:0034089); nucleus (GO:0005634)

Components:
- SMC1 (Structural maintenance of chromosomes protein 1, UniProt P32908)
- IRR1 (Cohesin subunit SCC3, UniProt P40541)
- SMC3 (Structural maintenance of chromosomes protein 3, UniProt P47037)
- REC8 (Meiotic recombination protein REC8, UniProt Q12188)

Evidence: biological system reconstruction evidence based on inference from background scientific knowledge used in manual assertion (ECO:0005547)
References: PMID 26258962